Organism: Homo sapiens
Source: HPMR, functional category of intercellular communication
Parent category: receptor

Members (7):
ACVR1B, ACVR1C, ACVRL1, BAMBI, BMPR1A, BMPR1B, TGFBR1

Category: alk serine threonine kinase tgf beta serine threonine kinase